nebularine
Bos taurus, Comparative Toxicogenomics Database, MeSH C005248

Nebularine analog results in decreased activity of protein:
- ADA (PMID 21138280)
